# Targets of YOX1

Organism: Saccharomyces cerevisiae S288C
Source: Saccharomyces Genome Database

Targets (17):
- KIN3 (YAR018C), serine/threonine protein kinase KIN3: chromatin immunoprecipitation-chip
- YRO2 (YBR054W), Yro2p: microarray RNA expression level
- HSP30 (YCR021C), Hsp30p: microarray RNA expression level
- RVB1 (YDR190C), RuvB family ATP-dependent DNA helicase pontin: chromatin immunoprecipitation-chip
- HST4 (YDR191W), NAD-dependent histone deacetylase HST4: chromatin immunoprecipitation-chip
- MCM3 (YEL032W), MCM DNA helicase complex subunit MCM3: chromatin immunoprecipitation-chip
- YFL064C, uncharacterized protein: microarray RNA expression level
- DBF2 (YGR092W), serine/threonine-protein kinase DBF2: chromatin immunoprecipitation-chip
- TPO2 (YGR138C), spermine transporter: microarray RNA expression level
- UTH1 (YKR042W), SUN family protein UTH1: chromatin immunoprecipitation-chip
- PTR2 (YKR093W), Ptr2p: microarray RNA expression level
- YLR162W, uncharacterized protein: microarray RNA expression level
- PIG1 (YLR273C), protein phosphatase regulator PIG1: chromatin immunoprecipitation-chip
- MCM5 (YLR274W), MCM DNA helicase complex subunit MCM5: chromatin immunoprecipitation-chip
- YLR297W, uncharacterized protein: microarray RNA expression level
- BSC3 (YLR465C), Dubious open reading frame; unlikely to encode a functional protein, based on available experimental and comparative sequence data; not conserved in closely related Saccharomyces species; 100% of YLR465C overlaps the uncharacterized ORF YLR464W and 86% of YLR465C overlaps the verified gene YRF1-4: microarray RNA expression level
- CIP1 (YPL014W), Cip1p: microarray RNA expression level

Regulator gene: YML027W, Yox1p
